DNA-repair protein complementing XP-A cells
KEGG ortholog K10847
Symbol: XPA

[Pathways]
Platinum drug resistance (map01524)
Nucleotide excision repair (map03420)

[Diseases]
Disorders of nucleotide excision repair (H00403)
Xeroderma pigmentosum (H01428)

[Functional classification]
KEGG Orthology (KO) > Brite Hierarchies > Protein families: genetic information processing > DNA repair and recombination proteins
DNA repair and recombination proteins > Eukaryotic type > SSBR (single strand breaks repair) > NER (nucleotide excision repair) > Other NER factors

[Genes in model organisms]
Homo sapiens (human): XPA
Mus musculus (house mouse): Xpa
Drosophila melanogaster (fruit fly): Xpac
Caenorhabditis elegans (nematode): xpa-1
Saccharomyces cerevisiae (budding yeast): RAD14
Rattus norvegicus (rat): Xpa
Danio rerio (zebrafish): xpa
Schizosaccharomyces pombe (fission yeast): rhp14

[References]
Tanaka K et al. Analysis of a human DNA excision repair gene involved in group A xeroderma pigmentosum and containing a zinc-finger domain. Nature 348:73-6 (1990) PMID:2234061
Krasikova YS et al. Interaction of nucleotide excision repair factors XPC-HR23B, XPA, and RPA with damaged DNA. Biochemistry (Mosc) 73:886-96 (2008) doi:10.1134/S0006297908080063
Hohl M et al. Binding and repair of mismatched DNA mediated by Rhp14, the fission yeast homologue of human XPA. J Biol Chem 276:30766-72 (2001) doi:10.1074/jbc.M104039200
